Pathway figure: An overview of the metabolic pathway alterations related to CHD
Paper: NMR Metabolomics and Random Forests Models to Identify Potential Plasma Biomarkers of Blood Stasis Syndrome With Coronary Heart Disease Patients. Lin-Lin Zhao, et al. Front Physiol. 2019;10:1109. PMC6738169, F5

Caption: An overview of the metabolic pathway alterations related to CHD. Metabolite levels through color coding as follows: red, increase; green, decrease.
